EC 1.3.99.5: 3-oxo-5alpha-steroid 4-dehydrogenase (acceptor) (BRENDA) (part 3 of 6)
Reaction: a 3-oxo-5alpha-steroid + acceptor = a 3-oxo-DELTA4-steroid + reduced acceptor
IC50 in Homo sapiens: 0.0000001 mM for (1S,9aR,11aS)-6-bromo-9a,11a-dimethyl-7-oxo-N-(tricyclo[3.3.1.13,7]dec-1-yl)-2,3,3a,3b,4,5,7,8,9,9a,9b,10,11,11a-tetradecahydro-1H-cyclopenta[i]phenanthridine-1-carboxamide (below, pH not specified in the publication, temperature not specified in the publication) [Aggarwal 2010a]; 0.0000001 mM for (1S,9aR,11aS)-N-(diphenylmethyl)-9a,11a-dimethyl-7-oxo-2,3,3a,3b,4,5,7,8,9,9a,9b,10,11,11a-tetradecahydro-1H-cyclopenta[i]phenanthridine-1-carboxamide (below, pH not specified in the publication, temperature not specified in the publication) [Aggarwal 2010a]; 0.0000001 mM for (1S,9aR,11aS)-N-(diphenylmethyl)-6,9a,11a-trimethyl-7-oxo-2,3,3a,3b,4,5,7,8,9,9a,9b,10,11,11a-tetradecahydro-1H-cyclopenta[i]phenanthridine-1-carboxamide (below, pH not specified in the publication, temperature not specified in the publication) [Aggarwal 2010a]; 0.0000001 mM for (1S,9aR,11aR)-1-butyl-9a,11a-dimethyl-1,2,3,3a,3b,4,5,8,9,9a,9b,10,11,11a-tetradecahydro-7H-cyclopenta[i]phenanthridin-7-one (below, pH not specified in the publication, temperature not specified in the publication) [Aggarwal 2010a]; 0.0000001 mM for (1S,9aR,11aS)-9a,11a-dimethyl-1-nonanoyl-1,2,3,3a,3b,4,5,8,9,9a,9b,10,11,11a-tetradecahydro-7H-cyclopenta[i]phenanthridin-7-one (below, pH not specified in the publication, temperature not specified in the publication) [Aggarwal 2010a]; 0.0000001 mM for (1S,9aR,11aS)-1-(cyclohexylacetyl)-9a,11a-dimethyl-1,2,3,3a,3b,4,5,8,9,9a,9b,10,11,11a-tetradecahydro-7H-cyclopenta[i]phenanthridin-7-one (below, pH not specified in the publication, temperature not specified in the publication) [Aggarwal 2010a]; 0.0000001 mM for (1S,9aR,11aS)-N-(5-bromo-2-tert-butylphenyl)-9a,11a-dimethyl-7-oxo-2,3,3a,3b,4,5,7,8,9,9a,9b,10,11,11a-tetradecahydro-1H-cyclopenta[i]phenanthridine-1-carboxamide (below, pH not specified in the publication, temperature not specified in the publication) [Aggarwal 2010a]; 0.0000001 mM for (1S,9aR,11aS)-N-(4-tert-butylbiphenyl-3-yl)-9a,11a-dimethyl-7-oxo-2,3,3a,3b,4,5,7,8,9,9a,9b,10,11,11a-tetradecahydro-1H-cyclopenta[i]phenanthridine-1-carboxamide (below, pH not specified in the publication, temperature not specified in the publication) [Aggarwal 2010a]; 0.0000001 mM for (1S,9aR,11aS)-N-(4,4'-di-tert-butylbiphenyl-3-yl)-9a,11a-dimethyl-7-oxo-2,3,3a,3b,4,5,7,8,9,9a,9b,10,11,11a-tetradecahydro-1H-cyclopenta[i]phenanthridine-1-carboxamide (below, pH not specified in the publication, temperature not specified in the publication) [Aggarwal 2010a]
IC50 in Homo sapiens: 0.0000001 mM for (1S,9aR,11aS)-N-[2,5-bis(trifluoromethyl)phenyl]-9a,11a-dimethyl-7-oxo-2,3,3a,3b,4,5,7,8,9,9a,9b,10,11,11a-tetradecahydro-1H-cyclopenta[i]phenanthridine-1-carboxamide (below, pH not specified in the publication, temperature not specified in the publication) [Aggarwal 2010a]; 0.0000001 mM for (1S,9aR,11aS)-N-[1-(4-chlorophenyl)cyclobutyl]-9a,11a-dimethyl-7-oxo-2,3,3a,3b,4,5,7,8,9,9a,9b,10,11,11a-tetradecahydro-1H-cyclopenta[i]phenanthridine-1-carboxamide (below, pH not specified in the publication, temperature not specified in the publication) [Aggarwal 2010a]; 0.0000001 mM for (1S,9aR,11aS)-6-chloro-9a,11a-dimethyl-7-oxo-2,3,3a,3b,4,5,7,8,9,9a,9b,10,11,11a-tetradecahydro-1H-cyclopenta[i]phenanthridine-1-carboxamide (below, pH not specified in the publication, temperature not specified in the publication) [Aggarwal 2010a]; 0.00000012 mM for (1S,9aR,11aS)-N-[bis(4-chlorophenyl)methyl]-9a,11a-dimethyl-7-oxo-2,3,3a,3b,4,5,7,8,9,9a,9b,10,11,11a-tetradecahydro-1H-cyclopenta[i]phenanthridine-1-carboxamide (pH not specified in the publication, temperature not specified in the publication) [Aggarwal 2010a]; 0.00000016 mM for tricyclo[3.3.1.13,7]dec-2-yl (1S,9aR,11aS)-9a,11a-dimethyl-7-oxo-2,3,3a,3b,4,5,7,8,9,9a,9b,10,11,11a-tetradecahydro-1H-cyclopenta[i]phenanthridine-1-carboxylate (pH not specified in the publication, temperature not specified in the publication) [Aggarwal 2010a]; 0.0000002 mM for (4aR,6aS,7S)-4a,6a-dimethyl-2,5-dioxo-N-phenyl-2,4a,4b,5,6,6a,7,8,9,9a,9b,10,11,11a-tetradecahydro-1H-indeno[5,4-f]quinoline-7-carboxamide (pH not specified in the publication, temperature not specified in the publication) [Aggarwal 2010a]; 0.0000002 mM for (11aR)-7-(1-hydroxypropan-2-yl)-1,4a,6a-trimethyltetradecahydrocyclopenta[5,6]naphtho[2,1-d][1,3]oxazine-2(1H)-thione (pH not specified in the publication, temperature not specified in the publication) [Aggarwal 2010a]; 0.0000002 mM for (4aS,6aS,7S,11aS)-N-(biphenyl-3-yl)-4a,6a-dimethyl-2-oxo-2,3,4,4a,5,6,6a,7,8,9,9a,10,11,11a-tetradecahydro-1H-indeno[4,5-h]isoquinoline-7-carboxamide (below, pH not specified in the publication, temperature not specified in the publication) [Aggarwal 2010a]; 0.0000004 mM for (4aS,6aS,7S,11aS)-4a,6a-dimethyl-2-oxo-N,N-diphenyl-2,3,4,4a,5,6,6a,7,8,9,9a,10,11,11a-tetradecahydro-1H-indeno[4,5-h]isoquinoline-7-carboxamide (pH not specified in the publication, temperature not specified in the publication) [Aggarwal 2010a]; 0.0000004 mM for (1S,9aR,11aS)-N-(dicyclohexylmethyl)-9a,11a-dimethyl-7-oxo-2,3,3a,3b,4,5,7,8,9,9a,9b,10,11,11a-tetradecahydro-1H-cyclopenta[i]phenanthridine-1-carboxamide (pH not specified in the publication, temperature not specified in the publication) [Aggarwal 2010a]
IC50 in Homo sapiens: 0.0000005 mM for (4aR,6aS,7S,11aR)-N-[2,5-bis(trifluoromethyl)phenyl]-4a,6a-dimethyl-2-oxo-2,4a,4b,5,6,6a,7,8,9,9a,9b,10,11,11a-tetradecahydro-1H-indeno[5,4-f]quinoline-7-carboxamide (pH not specified in the publication, temperature not specified in the publication) [Aggarwal 2010a]; 0.0000005 mM for 1-cyclopropyl-3-methyl-1-[(4aR,6aS,7S,11aR)-1,4a,6a,10-tetramethyl-2-oxohexadecahydro-1H-indeno[5,4-f]quinolin-7-yl]urea (pH not specified in the publication, temperature not specified in the publication) [Aggarwal 2010a]; 0.00000052 mM for (17beta)-16-ethyl-17-hydroxyandrost-4-en-3-one (pH not specified in the publication, temperature not specified in the publication) [Aggarwal 2010a]; 0.00000055 mM for (4aR,5S,6aS,11aR)-N-(diphenylmethyl)-5-hydroxy-4a,6a,10-trimethyl-2-oxo-2,4a,4b,5,6,6a,7,8,9,9a,9b,10,11,11a-tetradecahydro-1H-indeno[5,4-f]quinoline-7-carboxamide (pH not specified in the publication, temperature not specified in the publication) [Aggarwal 2010a]; 0.00000056 mM for 4-(biphenyl-4-yloxy)-3-methoxybenzoic acid (pH not specified in the publication, temperature not specified in the publication) [Aggarwal 2010a]; 0.0000006 mM for 5-(2-ethyl-3-[3-[(4-hexylundecyl)amino]benzoyl]-1H-pyrrol-1-yl)pentanoate (pH not specified in the publication, temperature not specified in the publication) [Aggarwal 2010a]; 0.0000006 mM for (4aR,6aR)-1,4a,6a,10-tetramethyl-7-(6-methylheptan-2-yl)-1,3,4,4a,4b,5,6,6a,7,8,9,9a,9b,10-tetradecahydro-2H-indeno[5,4-f]quinolin-2-one (pH not specified in the publication, temperature not specified in the publication) [Aggarwal 2010a]; 0.0000006 mM for (1S,9aR,11aS)-6-chloro-9a,11a-dimethyl-7-oxo-2,3,3a,3b,4,5,7,8,9,9a,9b,10,11,11a-tetradecahydro-1H-cyclopenta[i]phenanthridine-1-carboxamide (pH not specified in the publication, temperature not specified in the publication) [Aggarwal 2010a]; 0.00000062 mM for (16alpha,17beta)-17-hydroxy-16-methylandrost-4-en-3-one (pH not specified in the publication, temperature not specified in the publication) [Aggarwal 2010a]; 0.00000067 mM for 4-(biphenyl-4-yloxy)-2-fluorobenzoic acid (pH not specified in the publication, temperature not specified in the publication) [Aggarwal 2010a]; 0.0000007 mM for (1R,4R,9aR,11aR)-4,9a,11a-trimethyl-1-((R)-6-methylheptan-2-yl)-3,3a,3b,4,5,8,9,9a,9b,10,11,11a-dodecahydro-1H-cyclopenta[i]phenanthridin-7(2H)-one (pH not specified in the publication, temperature not specified in the publication) [Aggarwal 2010a]; 0.00000087 mM for 4-(biphenyl-4-yloxy)-2-chlorobenzoic acid (pH not specified in the publication, temperature not specified in the publication) [Aggarwal 2010a]
IC50 in Homo sapiens: 0.0000009 mM for (4aR,6aS,7S,11aR)-4a,6a-dimethyl-2-oxo-N-(4,4,4-trifluoro-3-oxobutan-2-yl)-2,4a,4b,5,6,6a,7,8,9,9a,9b,10,11,11a-tetradecahydro-1H-indeno[5,4-f]quinoline-7-carboxamide (pH not specified in the publication, temperature not specified in the publication) [Aggarwal 2010a]; 0.00000091 mM for N-pentyl-N-[(4aR,6aS,7S,11aR)-1,4a,6a-trimethyl-2-oxohexadecahydro-1H-indeno[5,4-f]quinolin-7-yl]formamide (pH not specified in the publication, temperature not specified in the publication) [Aggarwal 2010a]; 0.000001 mM for (4aR,6aS,7S,11aR)-N-(diphenylmethyl)-1,4a,6a-trimethyl-2,5-dioxohexadecahydro-1H-indeno[5,4-f]quinoline-7-carboxamide (pH not specified in the publication, temperature not specified in the publication) [Aggarwal 2010a]; 0.000001 mM for (1R,4S,9aR,11aR)-4,9a,11a-trimethyl-1-((R)-6-methylheptan-2-yl)-3,3a,3b,4,5,8,9,9a,9b,10,11,11a-dodecahydro-1H-cyclopenta[i]phenanthridin-7(2H)-one (pH not specified in the publication, temperature not specified in the publication) [Aggarwal 2010a]; 0.000001 mM for (1R,9aR,11aR)-9a,11a-dimethyl-1-((R)-6-methylheptan-2-yl)-3,3a,3b,4,5,8,9,9a,9b,10,11,11a-dodecahydro-1H-cyclopenta[i]phenanthridin-7(2H)-one (pH not specified in the publication, temperature not specified in the publication) [Aggarwal 2010a]; 0.000001 mM for (1S,9aR,11aS)-9a,11a-dimethyl-1-nonanoyl-1,2,3,3a,3b,4,5,8,9,9a,9b,10,11,11a-tetradecahydro-7H-cyclopenta[i]phenanthridin-7-one (pH not specified in the publication, temperature not specified in the publication) [Aggarwal 2010a]; 0.0000012 mM for (1R,4S,9aR,11aR)-4,9a,11a-trimethyl-1-((R)-6-methylheptan-2-yl)-3,3a,3b,4,5,8,9,9a,9b,10,11,11a-dodecahydro-1H-cyclopenta[i]phenanthridin-7(2H)-one (pH not specified in the publication, temperature not specified in the publication) [Aggarwal 2010a]; 0.0000013 mM for 1-cyclopropyl-3-phenyl-1-[(4aR,6aS,7S,11aR)-1,4a,6a-trimethyl-2-oxohexadecahydro-1H-indeno[5,4-f]quinolin-7-yl]urea (pH not specified in the publication, temperature not specified in the publication) [Aggarwal 2010a]; 0.0000013 mM for (1S,9aR,11aS)-N-(4,4'-di-tert-butylbiphenyl-3-yl)-9a,11a-dimethyl-7-oxo-2,3,3a,3b,4,5,7,8,9,9a,9b,10,11,11a-tetradecahydro-1H-cyclopenta[i]phenanthridine-1-carboxamide (pH not specified in the publication, temperature not specified in the publication) [Aggarwal 2010a]; 0.0000014 mM for (1S,9aR,11aS)-N-tert-butyl-6,9a,11a-trimethyl-7-oxo-2,3,3a,3b,4,5,7,8,9,9a,9b,10,11,11a-tetradecahydro-1H-cyclopenta[i]phenanthridine-1-carboxamide (pH not specified in the publication, temperature not specified in the publication) [Aggarwal 2010a]
IC50 in Homo sapiens: 0.0000015 mM for (1S,9aR,11aS)-N,N-diethyl-9a,11a-dimethyl-7-oxo-2,3,3a,3b,4,5,7,8,9,9a,9b,10,11,11a-tetradecahydro-1H-cyclopenta[i]phenanthridine-1-carboxamide (pH not specified in the publication, temperature not specified in the publication) [Aggarwal 2010a]; 0.0000016 mM for (4aR,6aS,7S,11aR)-N-(diphenylmethyl)-4a,6a-dimethyl-2,5-dioxo-2,4a,4b,5,6,6a,7,8,9,9a,9b,10,11,11a-tetradecahydro-1H-indeno[5,4-f]quinoline-7-carboxamide (pH not specified in the publication, temperature not specified in the publication) [Aggarwal 2010a]; 0.0000016 mM for (4aR,6aR)-4a,6a,10-trimethyl-7-(6-methylheptan-2-yl)-1,4a,4b,5,6,6a,7,8,9,9a,9b,10,11,11a-tetradecahydro-2H-indeno[5,4-f]quinolin-2-one (pH not specified in the publication, temperature not specified in the publication) [Aggarwal 2010a]; 0.0000017 mM for 17beta-N,N-diethylcarbamoyl-4-methyl-4-aza-5alpha-androstan-3-one (pH not specified in the publication, temperature not specified in the publication) [Aggarwal 2010a]; 0.0000017 mM for (5alpha17beta)-17-N,N-diethylcarbamoyl-4-methyl-4-aza-5-androstan-3-one (pH not specified in the publication, temperature not specified in the publication) [Aggarwal 2010a]; 0.0000017 mM for (4aR,6aR)-1,4a,6a-trimethyl-7-(6-methylheptan-2-yl)hexadecahydro-2H-indeno[5,4-f]quinolin-2-one (pH not specified in the publication, temperature not specified in the publication) [Aggarwal 2010a]; 0.00000177 mM for N-pentyl-N-[(4aR,6aS,7S,11aR)-1,4a,6a-trimethyl-2-oxohexadecahydro-1H-indeno[5,4-f]quinolin-7-yl]butanamide (pH not specified in the publication, temperature not specified in the publication) [Aggarwal 2010a]; 0.0000018 mM for N-pentyl-N-[(4aR,6aS,7S,11aR)-1,4a,6a,10-tetramethyl-2-oxohexadecahydro-1H-indeno[5,4-f]quinolin-7-yl]formamide (pH not specified in the publication, temperature not specified in the publication) [Aggarwal 2010a]; 0.0000018 mM for N-(1,1,1,3,3,3-hexafluorophenylpropyl)-3-oxo-4-aza-5-androst-1-ene-17-carboxamide (pH not specified in the publication, temperature not specified in the publication) [Aggarwal 2010a]; 0.0000018 mM for (1S,9aS,11aS)-N,N-diethyl-8,9a,11a-trimethyl-7-oxo-2,3,3a,3b,4,5,7,9a,9b,10,11,11a-dodecahydro-1H-cyclopenta[i]phenanthridine-1-carboxamide (pH not specified in the publication, temperature not specified in the publication) [Aggarwal 2010a]; 0.0000018 mM for (3beta)-6,20-dioxopregna-4,16-dien-3-yl 3-bromopropanoate (pH not specified in the publication, temperature not specified in the publication) [Aggarwal 2010a]; 0.0000019 mM for 17beta-N,N-diethylcarbamoyl-4-methyl-4-aza-5alpha-androstan-3-one (pH not specified in the publication, temperature not specified in the publication) [Aggarwal 2010a]
IC50 in Homo sapiens: 0.0000019 mM for 4-[3-[3-[bis(4-isobutylphenyl)methylamino]benzoyl]-lH-indol-l-yl]butyric acid (pH not specified in the publication, temperature not specified in the publication) [Aggarwal 2010a]; 0.0000019 mM for (4aS,6aS,7S,11aR)-4a,6a-dimethyl-2,3,4,4a,5,6,6a,7,8,9,9a,10,11,11a-tetradecahydro-1H-indeno[5,4-f]isoquinolin-7-ol (pH not specified in the publication, temperature not specified in the publication) [Aggarwal 2010a]; 0.0000019 mM for 4-[3-[3-[bis (4-isobutylphenyl)methyl amino] benzoyl]-lH-indol-l-yl] butyric acid (pH not specified in the publication, temperature not specified in the publication) [Aggarwal 2010a]; 0.000002 mM for (4aR,6aR)-1,4a,6a,10-tetramethyl-7-(6-methylheptan-2-yl)-1,4a,4b,5,6,6a,7,8,9,9a,9b,10,11,11a-tetradecahydro-2H-indeno[5,4-f]quinolin-2-one (pH not specified in the publication, temperature not specified in the publication) [Aggarwal 2010a]; 0.000002 mM for (4aR,6aS,7S)-1,4a,6a-trimethyl-2,5-dioxo-N-[2-(trifluoromethyl)phenyl]-2,4a,4b,5,6,6a,7,8,9,9a,9b,10,11,11a-tetradecahydro-1H-indeno[5,4-f]quinoline-7-carboxamide (pH not specified in the publication, temperature not specified in the publication) [Aggarwal 2010a]; 0.0000021 mM for 4-[(1-benzyl-1H-indol-5-yl)oxy]-3-chlorobenzoic acid (pH not specified in the publication, temperature not specified in the publication) [Aggarwal 2010a]; 0.0000021 mM for (1S,9aR,11aS)-6-bromo-N,N-diethyl-9a,11a-dimethyl-7-oxo-2,3,3a,3b,4,5,7,8,9,9a,9b,10,11,11a-tetradecahydro-1H-cyclopenta[i]phenanthridine-1-carboxamide (pH not specified in the publication, temperature not specified in the publication) [Aggarwal 2010a]; 0.00000219 mM for N-(3-methylbutyl)-N-[(4aR,6aS,7S,11aR)-1,4a,6a-trimethyl-2-oxohexadecahydro-1H-indeno[5,4-f]quinolin-7-yl]formamide (pH not specified in the publication, temperature not specified in the publication) [Aggarwal 2010a]; 0.0000022 mM for N-(3-methylbutan-2-yl)-N-[(4aR,6aS,7S,11aR)-1,4a,6a,10-tetramethyl-2-oxohexadecahydro-1H-indeno[5,4-f]quinolin-7-yl]formamide (pH not specified in the publication, temperature not specified in the publication) [Aggarwal 2010a]; 0.0000023 mM for (1R,9aR,11aR)-9a,11a-dimethyl-1-((R)-6-methylheptan-2-yl)-3,3a,3b,4,5,8,9,9a,9b,10,11,11a-dodecahydro-1H-cyclopenta[i]phenanthridin-7(2H)-one (pH not specified in the publication, temperature not specified in the publication) [Aggarwal 2010a]; 0.0000023 mM for 1-cyclopropyl-3-phenyl-1-[(4aR,6aS,7S,11aR)-1,4a,6a,10-tetramethyl-2-oxohexadecahydro-1H-indeno[5,4-f]quinolin-7-yl]urea (pH not specified in the publication, temperature not specified in the publication) [Aggarwal 2010a]
IC50 in Homo sapiens: 0.0000023 mM for (1S,9aR,11aS)-N,N-diethyl-5,9a,11a-trimethyl-7-oxo-2,3,3a,3b,4,5,7,8,9,9a,9b,10,11,11a-tetradecahydro-1H-cyclopenta[i]phenanthridine-1-carboxamide (pH not specified in the publication, temperature not specified in the publication) [Aggarwal 2010a]; 0.00000235 mM for N-(3,3-dimethylbutyl)-N-[(4aR,6aS,7S,11aR)-1,4a,6a-trimethyl-2-oxohexadecahydro-1H-indeno[5,4-f]quinolin-7-yl]formamide (pH not specified in the publication, temperature not specified in the publication) [Aggarwal 2010a]; 0.0000024 mM for 17beta-N-(2,5-bis(trifluoromethyl)-phenyl)-3-oxo-4-aza-5alpha-androst-1-ene-17-carboxamide (pH not specified in the publication, temperature not specified in the publication) [Aggarwal 2010a]; 0.00000242 mM for 5-bromo-N-pentyl-N-[(4aR,6aS,7S,11aR)-1,4a,6a-trimethyl-2-oxohexadecahydro-1H-indeno[5,4-f]quinolin-7-yl]pentanamide (pH not specified in the publication, temperature not specified in the publication) [Aggarwal 2010a]; 0.0000026 mM for N-butyl-N-[(4aR,6aS,7S,11aR)-1,4a,6a,10-tetramethyl-2-oxohexadecahydro-1H-indeno[5,4-f]quinolin-7-yl]formamide (pH not specified in the publication, temperature not specified in the publication) [Aggarwal 2010a]; 0.0000029 mM for (4aR,5S,6aS,11aR)-N-(diphenylmethyl)-5-hydroxy-1,4a,6a,10-tetramethyl-2-oxo-2,4a,4b,5,6,6a,7,8,9,9a,9b,10,11,11a-tetradecahydro-1H-indeno[5,4-f]quinoline-7-carboxamide (pH not specified in the publication, temperature not specified in the publication) [Aggarwal 2010a]; 0.0000029 mM for (17beta)-N-tert-butyl-4-cyano-3-oxoandrost-4-ene-17-carboxamide (pH not specified in the publication, temperature not specified in the publication) [Aggarwal 2010a]; 0.00000293 mM for N-phenyl-N-[(4aR,6aS,7S,11aR)-1,4a,6a-trimethyl-2-oxohexadecahydro-1H-indeno[5,4-f]quinolin-7-yl]benzamide (pH not specified in the publication, temperature not specified in the publication) [Aggarwal 2010a]; 0.000003 mM for (5alpha17beta)-17-N,N-diethylcarbamoyl-4-methyl-4-aza-5-androstan-3-one (pH not specified in the publication, temperature not specified in the publication) [Aggarwal 2010a]; 0.000003 mM for 6,20-dioxopregna-4,16-dien-3-yl 4-fluorobenzoate (pH not specified in the publication, temperature not specified in the publication) [Aggarwal 2010a]; 0.000003 mM for finasteride (type II 5alpha-reductase, pH not specified in the publication, temperature not specified in the publication) [Aggarwal 2010a]; 0.00000305 mM for N-propyl-N-[(4aR,6aS,7S,11aR)-1,4a,6a-trimethyl-2-oxohexadecahydro-1H-indeno[5,4-f]quinolin-7-yl]formamide (pH not specified in the publication, temperature not specified in the publication) [Aggarwal 2010a]
IC50 in Homo sapiens: 0.0000032 mM for 3-cyclohexyl-1-cyclopropyl-1-[(4aR,6aS,7S,11aR)-1,4a,6a,10-tetramethyl-2-oxohexadecahydro-1H-indeno[5,4-f]quinolin-7-yl]urea (pH not specified in the publication, temperature not specified in the publication) [Aggarwal 2010a]; 0.0000032 mM for methyl (1S,9aR,11aS)-9a,11a-dimethyl-7-oxo-2,3,3a,3b,4,5,7,8,9,9a,9b,10,11,11a-tetradecahydro-1H-cyclopenta[i]phenanthridine-1-carboxylate (pH not specified in the publication, temperature not specified in the publication) [Aggarwal 2010a]; 0.0000033 mM for (22R,S)-N-(1,1,1-trifluoro-2-phenylprop-2-yl)-3-oxo-4-aza-5-androst-1-ene-17-carboxamide (pH not specified in the publication, temperature not specified in the publication) [Aggarwal 2010a]; 0.0000034 mM for (1S,8bS,10aS)-N,N-diethyl-8b,10a-dimethyl-7-oxo-1,2,3,3a,3b,4,5,7,7a,8,8a,8b,8c,9,10,10a-hexadecahydrocyclopenta[i]cyclopropa[a]phenanthridine-1-carboxamide (pH not specified in the publication, temperature not specified in the publication) [Aggarwal 2010a]; 0.0000035 mM for (1S,8bS,10aS)-N,N-diethyl-8b,10a-dimethyl-7-oxo-1,2,3,3a,3b,4,5,7,7a,8,8a,8b,8c,9,10,10a-hexadecahydrocyclopenta[i]cyclopropa[a]phenanthridine-1-carboxamide (pH not specified in the publication, temperature not specified in the publication) [Aggarwal 2010a]; 0.0000036 mM for (1S,9aR,11aS)-N-(diphenylmethyl)-6,9a,11a-trimethyl-7-oxo-2,3,3a,3b,4,5,7,8,9,9a,9b,10,11,11a-tetradecahydro-1H-cyclopenta[i]phenanthridine-1-carboxamide (pH not specified in the publication, temperature not specified in the publication) [Aggarwal 2010a]; 0.0000036 mM for (5aR,9aR,11aS)-1-(3,3-dimethylbutanoyl)-6,9a,11a-trimethylhexadecahydro-7H-indolo[5,4-f]quinolin-7-one (pH not specified in the publication, temperature not specified in the publication) [Aggarwal 2010a]; 0.0000037 mM for 6,20-dioxopregn-4-en-3-yl 4-fluorobenzoate (pH not specified in the publication, temperature not specified in the publication) [Aggarwal 2010a]; 0.0000038 mM for N-phenyl-N-[(4aR,6aS,7S,11aR)-1,4a,6a-trimethyl-2-oxohexadecahydro-1H-indeno[5,4-f]quinolin-7-yl]benzamide (pH not specified in the publication, temperature not specified in the publication) [Aggarwal 2010a]; 0.0000039 mM for N-(1,1,1,3,3,3-hexafluorophenylpropyl)-3-oxo-4-aza-5-androst-1-ene-17-carboxamide (pH not specified in the publication, temperature not specified in the publication) [Aggarwal 2010a]; 0.0000039 mM for (1S,9aR,11aS)-N,N-diethyl-6,9a,11a-trimethyl-7-oxo-2,3,3a,3b,4,5,7,8,9,9a,9b,10,11,11a-tetradecahydro-1H-cyclopenta[i]phenanthridine-1-carboxamide (pH not specified in the publication, temperature not specified in the publication) [Aggarwal 2010a]
IC50 in Homo sapiens: 0.000004 mM for (1S,9aR,11aS)-1-(cyclohexylacetyl)-9a,11a-dimethyl-1,2,3,3a,3b,4,5,8,9,9a,9b,10,11,11a-tetradecahydro-7H-cyclopenta[i]phenanthridin-7-one (pH not specified in the publication, temperature not specified in the publication) [Aggarwal 2010a]; 0.000004 mM for (1S,9aR,11aS)-N-[2,5-bis(trifluoromethyl)phenyl]-9a,11a-dimethyl-7-oxo-2,3,3a,3b,4,5,7,8,9,9a,9b,10,11,11a-tetradecahydro-1H-cyclopenta[i]phenanthridine-1-carboxamide (pH not specified in the publication, temperature not specified in the publication) [Aggarwal 2010a]; 0.000004 mM for 6,20-dioxopregna-4,16-dien-3-yl 4-methylbenzoate (pH not specified in the publication, temperature not specified in the publication) [Aggarwal 2010a]; 0.000004 mM for 4-[3-(4-[(1R)-1-[4-(2-methylpropyl)phenyl]ethoxy]benzoyl)-1H-indol-1-yl]butanoic acid (pH not specified in the publication, temperature not specified in the publication) [Aggarwal 2010a]; 0.0000042 mM for (1S,9aR,11aS)-N-(5-bromo-2-tert-butylphenyl)-9a,11a-dimethyl-7-oxo-2,3,3a,3b,4,5,7,8,9,9a,9b,10,11,11a-tetradecahydro-1H-cyclopenta[i]phenanthridine-1-carboxamide (pH not specified in the publication, temperature not specified in the publication) [Aggarwal 2010a]; 0.0000045 mM for (1S,9aR,11aS)-6-bromo-9a,11a-dimethyl-7-oxo-N-(tricyclo[3.3.1.13,7]dec-1-yl)-2,3,3a,3b,4,5,7,8,9,9a,9b,10,11,11a-tetradecahydro-1H-cyclopenta[i]phenanthridine-1-carboxamide (pH not specified in the publication, temperature not specified in the publication) [Aggarwal 2010a]; 0.0000046 mM for (S)-4-[1-[4-[[1-(4-isobutylphenyl)butyl]oxy]benzoyl]indolizin-3-yl]butyric acid (pH not specified in the publication, temperature not specified in the publication) [Aggarwal 2010a]; 0.0000046 mM for (S)-4-[1-[4-[[1-(4-isobutylphenyl)butyl]oxy]benzoyl]indolizin-3-yl]-butyric acid (pH not specified in the publication, temperature not specified in the publication) [Aggarwal 2010a]; 0.0000046 mM for (1S,9aR,11aS)-N-(4-tert-butylbiphenyl-3-yl)-9a,11a-dimethyl-7-oxo-2,3,3a,3b,4,5,7,8,9,9a,9b,10,11,11a-tetradecahydro-1H-cyclopenta[i]phenanthridine-1-carboxamide (pH not specified in the publication, temperature not specified in the publication) [Aggarwal 2010a]; 0.000005 mM for (2R,3R,10aR,12aS)-2,10a,12a-trimethyl-1,8-dioxo-3-phenyl-1,2,3,4,4a,4b,8,9,10,10a,10b,11,12,12a-tetradecahydrochrysen-2-yl (2-fluorophenyl)acetate (pH not specified in the publication, temperature not specified in the publication) [Aggarwal 2010a]; 0.000005 mM for [3-methyl-4-(4-phenoxybenzoyl)phenyl]acetic acid (pH not specified in the publication, temperature not specified in the publication) [Aggarwal 2010a]
IC50 in Homo sapiens: 0.000005 mM for (4aR,6aS,7S)-1,4a,6a-trimethyl-2,5-dioxo-N-phenylhexadecahydro-1H-indeno[5,4-f]quinoline-7-carboxamide (pH not specified in the publication, temperature not specified in the publication) [Aggarwal 2010a]; 0.000005 mM for 4-(4-benzoylphenoxy)benzoic acid (pH not specified in the publication, temperature not specified in the publication) [Aggarwal 2010a]; 0.0000051 mM for N-propyl-N-[(4aR,6aS,7S,11aR)-1,4a,6a,10-tetramethyl-2-oxohexadecahydro-1H-indeno[5,4-f]quinolin-7-yl]formamide (pH not specified in the publication, temperature not specified in the publication) [Aggarwal 2010a]; 0.0000053 mM for 3-chloro-4-([1-(4-phenoxybenzyl)indolin-5-yl]oxy)benzoic acid (pH not specified in the publication, temperature not specified in the publication) [Aggarwal 2010a]; 0.0000053 mM for 3-butyl-1-cyclopropyl-1-[(4aR,6aS,7S,11aR)-1,4a,6a-trimethyl-2-oxohexadecahydro-1H-indeno[5,4-f]quinolin-7-yl]urea (pH not specified in the publication, temperature not specified in the publication) [Aggarwal 2010a]; 0.0000054 mM for (4aR,6aR)-1,4a,6a-trimethyl-7-(6-methylheptan-2-yl)-10-propyl-1,3,4,4a,4b,5,6,6a,7,8,9,9a,9b,11a-tetradecahydro-2H-indeno[5,4-f]quinolin-2-one (pH not specified in the publication, temperature not specified in the publication) [Aggarwal 2010a]; 0.00000544 mM for N-(4-methoxycyclohexyl)-2-methyl-N-[(4aR,6aS,7S,11aR)-1,4a,6a-trimethyl-2-oxohexadecahydro-1H-indeno[5,4-f]quinolin-7-yl]propanamide (pH not specified in the publication, temperature not specified in the publication) [Aggarwal 2010a]; 0.0000056 mM for (4aS,6aS,7S,11aS)-4a,6a-dimethyl-2-oxo-N-[2-(trifluoromethyl)phenyl]-2,3,4,4a,5,6,6a,7,8,9,9a,10,11,11a-tetradecahydro-1H-indeno[4,5-h]isoquinoline-7-carboxamide (pH not specified in the publication, temperature not specified in the publication) [Aggarwal 2010a]; 0.0000057 mM for (4aR,6aR)-10-ethyl-1,4a,6a-trimethyl-7-(6-methylheptan-2-yl)hexadecahydro-2H-indeno[5,4-f]quinolin-2-one (pH not specified in the publication, temperature not specified in the publication) [Aggarwal 2010a]; 0.0000057 mM for (1S,9aR,11aS)-N,N-diethyl-5,9a,11a-trimethyl-7-oxo-2,3,3a,3b,4,5,7,9a,9b,10,11,11a-dodecahydro-1H-cyclopenta[i]phenanthridine-1-carboxamide (pH not specified in the publication, temperature not specified in the publication) [Aggarwal 2010a]; 0.000006 mM for (4aR,6aS,7S)-N-(2-chlorophenyl)-1,4a,6a-trimethyl-2,5-dioxo-2,4a,4b,5,6,6a,7,8,9,9a,9b,10,11,11a-tetradecahydro-1H-indeno[5,4-f]quinoline-7-carboxamide (pH not specified in the publication, temperature not specified in the publication) [Aggarwal 2010a]
IC50 in Homo sapiens: 0.000006 mM for (4aR,6aS,7S)-N-[2,5-bis(trifluoromethyl)phenyl]-1,4a,6a-trimethyl-2,5-dioxo-2,4a,4b,5,6,6a,7,8,9,9a,9b,10,11,11a-tetradecahydro-1H-indeno[5,4-f]quinoline-7-carboxamide (pH not specified in the publication, temperature not specified in the publication) [Aggarwal 2010a]; 0.000006 mM for (4aR,10bR)-4,10b-dimethyl-8-[(E)-2-phenylethenyl]-1,4,4a,5,6,10b-hexahydrobenzo[f]quinolin-3(2H)-one (pH not specified in the publication, temperature not specified in the publication) [Aggarwal 2010a]; 0.000006 mM for (4aR,10bR)-8-[(E)-2-(isoquinolin-4-yl)ethenyl]-4,10b-dimethyl-1,4,4a,5,6,10b-hexahydrobenzo[f]quinolin-3(2H)-one (pH not specified in the publication, temperature not specified in the publication) [Aggarwal 2010a]; 0.000006 mM for (4-[[1-(dicyclohexylacetyl)piperidin-4-ylidene]methyl]phenyl)acetic acid (pH not specified in the publication, temperature not specified in the publication) [Aggarwal 2010a]; 0.0000068 mM for (1S,9aR,11aS)-N-[1-(4-chlorophenyl)cyclobutyl]-9a,11a-dimethyl-7-oxo-2,3,3a,3b,4,5,7,8,9,9a,9b,10,11,11a-tetradecahydro-1H-cyclopenta[i]phenanthridine-1-carboxamide (pH not specified in the publication, temperature not specified in the publication) [Aggarwal 2010a]; 0.0000069 mM for tricyclo[3.3.1.13,7]dec-2-yl (1S,9aR,11aS)-9a,11a-dimethyl-7-oxo-2,3,3a,3b,4,5,7,8,9,9a,9b,10,11,11a-tetradecahydro-1H-cyclopenta[i]phenanthridine-1-carboxylate (pH not specified in the publication, temperature not specified in the publication) [Aggarwal 2010a]; 0.000007 mM for (4aR,6aS,7S)-1,4a,6a-trimethyl-2,5-dioxo-N-[2-(trifluoromethyl)phenyl]-2,4a,4b,5,6,6a,7,8,9,9a,9b,10,11,11a-tetradecahydro-1H-indeno[5,4-f]quinoline-7-carboxamide (pH not specified in the publication, temperature not specified in the publication) [Aggarwal 2010a]; 0.000007 mM for (17beta)-17-[di(propan-2-yl)carbamoyl]androsta-3,5-diene-3-carboxylic acid (pH not specified in the publication, temperature not specified in the publication) [Aggarwal 2010a]; 0.000007 mM for (17beta)-17-[di(propan-2-yl)carbamoyl]androsta-2,4,6-triene-3-carboxylic acid (pH not specified in the publication, temperature not specified in the publication) [Aggarwal 2010a]; 0.000007 mM for (17beta)-17-[di(propan-2-yl)carbamoyl]androsta-3,5,11-triene-3-carboxylic acid (pH not specified in the publication, temperature not specified in the publication) [Aggarwal 2010a]; 0.000007 mM for (4-[[1-(dicyclohexylacetyl)piperidin-4-ylidene]methyl]-3-fluorophenyl)acetic acid (pH not specified in the publication, temperature not specified in the publication) [Aggarwal 2010a]
IC50 in Homo sapiens: 0.0000076 mM for 8-chloro-4-methyl-4,4a,5,6-tetrahydro-3H-pyrido[1,2-a]quinolin-3-one (pH not specified in the publication, temperature not specified in the publication) [Aggarwal 2010a]; 0.0000079 mM for (1R,4R,9aR,11aR)-4,9a,11a-trimethyl-1-((R)-6-methylheptan-2-yl)-3,3a,3b,4,5,8,9,9a,9b,10,11,11a-dodecahydro-1H-cyclopenta[i]phenanthridin-7(2H)-one (pH not specified in the publication, temperature not specified in the publication) [Aggarwal 2010a]; 0.000008 mM for (4aR,6aS,11aR)-1,4a,6a,10-tetramethyl-N-(2-methyl-4-oxopentan-3-yl)-2-oxo-2,4a,4b,5,6,6a,7,8,9,9a,9b,10,11,11a-tetradecahydro-1H-indeno[5,4-f]quinoline-7-carboxamide (pH not specified in the publication, temperature not specified in the publication) [Aggarwal 2010a]; 0.000008 mM for (4aR,10bR)-8-chloro-4-methyl-1,4,4a,5,6,10b-hexahydrobenzo[f]quinolin-3(2H)-one (pH not specified in the publication, temperature not specified in the publication) [Aggarwal 2010a]; 0.0000081 mM for (4aR,6aS,7S,11aR)-N-[2,5-bis(trifluoromethyl)phenyl]-4a,6a-dimethyl-2-oxo-2,4a,4b,5,6,6a,7,8,9,9a,9b,10,11,11a-tetradecahydro-1H-indeno[5,4-f]quinoline-7-carboxamide (pH not specified in the publication, temperature not specified in the publication) [Aggarwal 2010a]; 0.0000084 mM for (4aR,6aR)-1,4a,6a-trimethyl-7-(6-methylheptan-2-yl)-10-propyl-1,3,4,4a,4b,5,6,6a,7,8,9,9a,9b,11a-tetradecahydro-2H-indeno[5,4-f]quinolin-2-one (pH not specified in the publication, temperature not specified in the publication) [Aggarwal 2010a]; 0.0000085 mM for 8-chloro-4,6-dimethyl-4,4a,5,6-tetrahydro-3H-pyrido[1,2-a]quinolin-3-one (pH not specified in the publication, temperature not specified in the publication) [Aggarwal 2010a]; 0.0000088 mM for (1S,9aR,11aS)-N-[2-tert-butyl-5-(trifluoromethyl)phenyl]-9a,11a-dimethyl-7-oxo-2,3,3a,3b,4,5,7,8,9,9a,9b,10,11,11a-tetradecahydro-1H-cyclopenta[i]phenanthridine-1-carboxamide (pH not specified in the publication, temperature not specified in the publication) [Aggarwal 2010a]; 0.000009 mM for (1S,9aR,11aS)-6-chloro-N,N-diethyl-9a,11a-dimethyl-7-oxo-2,3,3a,3b,4,5,7,8,9,9a,9b,10,11,11a-tetradecahydro-1H-cyclopenta[i]phenanthridine-1-carboxamide (pH not specified in the publication, temperature not specified in the publication) [Aggarwal 2010a]; 0.000009 mM for (1S,9aR,11aS)-9a,11a-dimethyl-N-(2-methylpropyl)-7-oxo-2,3,3a,3b,4,5,7,8,9,9a,9b,10,11,11a-tetradecahydro-1H-cyclopenta[i]phenanthridine-1-carboxamide (pH not specified in the publication, temperature not specified in the publication) [Aggarwal 2010a]
IC50 in Homo sapiens: 0.00000957 mM for N-heptyl-N-[(4aR,6aS,7S,11aR)-1,4a,6a-trimethyl-2-oxohexadecahydro-1H-indeno[5,4-f]quinolin-7-yl]formamide (pH not specified in the publication, temperature not specified in the publication) [Aggarwal 2010a]; 0.0000098 mM for 4'-[2-[di(propan-2-yl)amino]-2-oxoethoxy]-3'-fluoro-5'-nitrobiphenyl-4-carboxylic acid (pH not specified in the publication, temperature not specified in the publication) [Aggarwal 2010a]; 0.00001 mM for (4aR,6aS,7S)-N-(2-chlorophenyl)-1,4a,6a-trimethyl-2,5-dioxo-2,4a,4b,5,6,6a,7,8,9,9a,9b,10,11,11a-tetradecahydro-1H-indeno[5,4-f]quinoline-7-carboxamide (pH not specified in the publication, temperature not specified in the publication) [Aggarwal 2010a]; 0.00001 mM for (3beta)-6,20-dioxopregna-4,16-dien-3-yl 3-iodopropanoate (pH not specified in the publication, temperature not specified in the publication) [Aggarwal 2010a]; 0.00001 mM for (4aR,10bR)-8-(furan-2-yl)-4,10b-dimethyl-1,4,4a,5,6,10b-hexahydrobenzo[f]quinolin-3(2H)-one (pH not specified in the publication, temperature not specified in the publication) [Aggarwal 2010a]; 0.00001 mM for 4-[4-(4-methylbenzoyl)phenoxy]benzoic acid (pH not specified in the publication, temperature not specified in the publication) [Aggarwal 2010a]; 0.00001 mM for 4-(3-[[2,2-bis(4-chlorophenyl)-1,3-benzodioxol-5-yl]carbonyl]-2-methyl-1H-indol-1-yl)butanoic acid (pH not specified in the publication, temperature not specified in the publication) [Aggarwal 2010a]; 0.00001 mM for 3-chloro-4-(4-[N-(4-phenoxybenzyl)amino]phenoxy)benzoic acid (pH not specified in the publication, temperature not specified in the publication) [Aggarwal 2010a]; 0.0000103 mM for (5aR,9aR,11aS)-1-(3,3-dimethylbutanoyl)-9a,11a-dimethyl-1,2,3,3a,3b,4,5,5a,6,9a,9b,10,11,11a-tetradecahydro-7H-indolo[5,4-f]quinolin-7-one (pH not specified in the publication, temperature not specified in the publication) [Aggarwal 2010a]; 0.0000105 mM for 2-methyl-N-phenyl-N-[(4aR,6aS,7S,11aR)-1,4a,6a-trimethyl-2-oxohexadecahydro-1H-indeno[5,4-f]quinolin-7-yl]propanamide (pH not specified in the publication, temperature not specified in the publication) [Aggarwal 2010a]; 0.000011 mM for (4aR,6aS,7S)-1,4a,6a-trimethyl-2,5-dioxo-N-phenylhexadecahydro-1H-indeno[5,4-f]quinoline-7-carboxamide (pH not specified in the publication, temperature not specified in the publication) [Aggarwal 2010a]; 0.000011 mM for (4aR,10bR)-4,8-dimethyl-1,4,4a,5,6,10b-hexahydrobenzo[f]quinolin-3(2H)-one (pH not specified in the publication, temperature not specified in the publication) [Aggarwal 2010a]
IC50 in Homo sapiens: 0.000011 mM for 4-[[1-(dicyclohexylacetyl)piperidin-4-ylidene]methyl]-3-fluorobenzoic acid (pH not specified in the publication, temperature not specified in the publication) [Aggarwal 2010a]; 0.0000115 mM for 1-cyclopropyl-3-phenyl-1-[(4aR,6aS,7S,11aR)-1,4a,6a-trimethyl-2-oxohexadecahydro-1H-indeno[5,4-f]quinolin-7-yl]urea (pH not specified in the publication, temperature not specified in the publication) [Aggarwal 2010a]; 0.000012 mM for (1S,9aR,11aS)-N-tert-butyl-6,9a,11a-trimethyl-7-oxo-2,3,3a,3b,4,5,7,8,9,9a,9b,10,11,11a-tetradecahydro-1H-cyclopenta[i]phenanthridine-1-carboxamide (pH not specified in the publication, temperature not specified in the publication) [Aggarwal 2010a]; 0.000012 mM for (1S,9aR,11aR)-1-butyl-9a,11a-dimethyl-1,2,3,3a,3b,4,5,8,9,9a,9b,10,11,11a-tetradecahydro-7H-cyclopenta[i]phenanthridin-7-one (pH not specified in the publication, temperature not specified in the publication) [Aggarwal 2010a]; 0.000013 mM for (4aR,6aS,7S)-4a,6a-dimethyl-2,5-dioxo-N-phenyl-2,4a,4b,5,6,6a,7,8,9,9a,9b,10,11,11a-tetradecahydro-1H-indeno[5,4-f]quinoline-7-carboxamide (pH not specified in the publication, temperature not specified in the publication) [Aggarwal 2010a]; 0.000013 mM for (1S,9aR,11aS)-N,N-diethyl-5,9a,11a-trimethyl-7-oxo-2,3,3a,3b,4,5,7,9a,9b,10,11,11a-dodecahydro-1H-cyclopenta[i]phenanthridine-1-carboxamide (pH not specified in the publication, temperature not specified in the publication) [Aggarwal 2010a]; 0.000014 mM for (4aS,6aS,7S,11aS)-N-(biphenyl-3-yl)-4a,6a-dimethyl-2-oxo-2,3,4,4a,5,6,6a,7,8,9,9a,10,11,11a-tetradecahydro-1H-indeno[4,5-h]isoquinoline-7-carboxamide (pH not specified in the publication, temperature not specified in the publication) [Aggarwal 2010a]; 0.000014 mM for N-heptyl-N-[(4aR,6aS,7S,11aR)-1,4a,6a-trimethyl-2-oxohexadecahydro-1H-indeno[5,4-f]quinolin-7-yl]formamide (pH not specified in the publication, temperature not specified in the publication) [Aggarwal 2010a]; 0.000014 mM for (4aR,6aS,11aR)-1,4a,6a,10-tetramethyl-2-oxo-N-(4,4,4-trifluoro-2-methyl-3-oxobutan-2-yl)-2,4a,4b,5,6,6a,7,8,9,9a,9b,10,11,11a-tetradecahydro-1H-indeno[5,4-f]quinoline-7-carboxamide (pH not specified in the publication, temperature not specified in the publication) [Aggarwal 2010a]; 0.000014 mM for (1S,9aS,11aS)-N,N-diethyl-8,9a,11a-trimethyl-7-oxo-2,3,3a,3b,4,5,7,9a,9b,10,11,11a-dodecahydro-1H-cyclopenta[i]phenanthridine-1-carboxamide (pH not specified in the publication, temperature not specified in the publication) [Aggarwal 2010a]

References:
[Aggarwal 2010a] Aggarwal, S.; Thareja, S.; Verma, A.; Bhardwaj, T.R.; Kumar, M. An overview on 5alpha-reductase inhibitors (2010), Steroids, 75, 109-153.